BBS1-BBS4-BBS5-PKD1-TTC8 complex
Homo sapiens, CORUM

Synonyms: BBS1-BBS4-BBS5-PKD1-BBS8 complex
Functions: cilium; intraciliary transport
Cell line: HEK293 cells
Purification: two hybrid; coimmunoprecipitation; pull down
Reference: PMID 24939912

Subunits (5):
- BBS1 (Bardet-Biedl syndrome 1): BBSome complex member BBS1
- BBS4 (Bardet-Biedl syndrome 4): BBSome complex member BBS4
- BBS5 (Bardet-Biedl syndrome 5): BBSome complex member BBS5
- PKD1 (polycystin 1, transient receptor potential channel interacting): Polycystin-1
- TTC8 (tetratricopeptide repeat domain 8): Tetratricopeptide repeat protein 8
